Organism: Homo sapiens
Source: miRTarBase
Content: experimentally tested microRNA to target interactions; genes are those of the organism named

Repressed targets with strong evidence (1):
- BATF2 (basic leucine zipper ATF-like transcription factor 2): Luciferase reporter assay, Western blotting, qRT-PCR (site UGGUCUUCGGAGCUGGGUUGGCC); PMID 35246006

Weak evidence from HITS-CLIP, PMID 19536157 (7):
- ELOVL7 (ELOVL fatty acid elongase 7)
- HEBP2 (heme binding protein 2)
- KRTAP21-2 (keratin associated protein 21-2)
- NUDT16 (nudix hydrolase 16)
- SLC2A11 (solute carrier family 2 member 11)
- SSX2IP (SSX family member 2 interacting protein)
- TIGIT (T cell immunoreceptor with Ig and ITIM domains)

Weak evidence from HITS-CLIP, PMID 23313552 (5):
PLAGL2, POLR3F, CD55, PVR, POLR3D

Weak evidence from HITS-CLIP, PMID 23824327 (18):
- APBB3 (amyloid beta precursor protein binding family B member 3)
- CALCOCO2 (calcium binding and coiled-coil domain 2)
- CBX8 (chromobox 8)
- FBXL4 (F-box and leucine rich repeat protein 4)
- FBXO2 (F-box protein 2)
- FBXO9 (F-box protein 9)
- GLRX2 (glutaredoxin 2)
- GREB1 (growth regulating estrogen receptor binding 1)
- NGRN (neugrin, neurite outgrowth associated)
- NOM1 (nucleolar protein with MIF4G domain 1)
- NRXN3 (neurexin 3)
- PNPLA3 (patatin like domain 3, 1-acylglycerol-3-phosphate O-acyltransferase)
- RCBTB1 (RCC1 and BTB domain containing protein 1)
- SOD2 (superoxide dismutase 2)
- STON2 (stonin 2)
- TAF13 (TATA-box binding protein associated factor 13)
- TMEM59 (transmembrane protein 59)
- VPS8 (VPS8 subunit of CORVET complex)

Weak evidence from PAR-CLIP, PMID 20371350 (2):
- ATP5MC3 (ATP synthase membrane subunit c locus 3)
- NR2F2 (nuclear receptor subfamily 2 group F member 2)

Weak evidence from PAR-CLIP, PMID 22012620 (6):
- GIGYF2 (GRB10 interacting GYF protein 2)
- GPRIN2 (G protein regulated inducer of neurite outgrowth 2)
- KCNJ12 (potassium inwardly rectifying channel subfamily J member 12)
- NEURL1B (neuralized E3 ubiquitin protein ligase 1B)
- NLN (neurolysin)
- YES1 (YES proto-oncogene 1, Src family tyrosine kinase)

Weak evidence from PAR-CLIP, PMID 22100165 (29):
XPR1, TSPAN15, ARL10, KIAA0513, WNT9B, PPP3R1, USP14, RP1L1, BACE2, KCNJ10, SREBF2, PNN, CHD7, KMT2A, FAM9C, VLDLR, CHML, PHACTR2, FLT1, MTMR6, FRS2, DENND4C, SLC10A7, HOXA1, TAF1B,
HPS4, PLXNA2, VPS50, ZNRF2

Weak evidence from PAR-CLIP, PMID 22291592 (11):
- DDR2 (discoidin domain receptor tyrosine kinase 2)
- DNAJC30 (DnaJ heat shock protein family (Hsp40) member C30)
- GPRC5B (G protein-coupled receptor class C group 5 member B)
- GRIN2A (glutamate ionotropic receptor NMDA type subunit 2A)
- GUSB (glucuronidase beta)
- KIF6 (kinesin family member 6)
- MFAP3 (microfibril associated protein 3)
- PITPNM3 (PITPNM family member 3)
- PPIP5K2 (diphosphoinositol pentakisphosphate kinase 2)
- PRELID2 (PRELI domain containing 2)
- TRIM56 (tripartite motif containing 56)

Weak evidence from PAR-CLIP, PMID 23592263 (5):
- MGAT5 (alpha-1,6-mannosylglycoprotein 6-beta-N-acetylglucosaminyltransferase)
- NACC1 (nucleus accumbens associated 1)
- MLLT1 (MLLT1 super elongation complex subunit)
- CNBP (CCHC-type zinc finger nucleic acid binding protein)
- CHD4 (chromodomain helicase DNA binding protein 4)

Weak evidence from PAR-CLIP, PMID 23708386 (6):
- SPPL3 (signal peptide peptidase like 3)
- CERS4 (ceramide synthase 4)
- TOGARAM2 (TOG array regulator of axonemal microtubules 2)
- CHST12 (carbohydrate sulfotransferase 12)
- C2CD4B (C2 calcium dependent domain containing 4B)
- NDUFC2-KCTD14 (NDUFC2-KCTD14 readthrough)

Weak evidence from PAR-CLIP, PMID 24398324 (1):
- CTBP1 (C-terminal binding protein 1)

Weak evidence from PAR-CLIP, PMID 26701625 (2):
PLK1, SMCR8

Weak evidence from PAR-CLIP, PMID 27292025 (2):
GALNS, ZNF217

microRNA: hsa-miR-5189-3p
